# RBMS3
Organism: Homo sapiens
Identifier: Q6XE24
Protein name: RNA-binding motif, single-stranded-interacting protein 3

Regulation collected from pathway and interaction resources:
- MYC (Myc proto-oncogene protein) inhibits RBMS3 [SPIKE; PMID 17093053]
- AR (Androgen receptor) regulates transcription of RBMS3 [ARACNe-GTEx, HTRIdb, ReMap, DoRothEA confidence C; PMID 20610535]
- CTCF (Transcriptional repressor CTCF) represses transcription of RBMS3 [ORegAnno, PAZAR, ReMap, DoRothEA confidence A; PMID 22951020]
- FOXP3 (Forkhead box protein P3) regulates transcription of RBMS3 [HTRIdb; PMID 20554955]
- Small molecules without a cited paper, each acts on RBMS3: 126941 [CancerDrugsDB]

Intercellular roles and location: intracellular